Target: ANP32A
Organism: Homo sapiens
Identifier: P39687
Protein name: Acidic leucine-rich nuclear phosphoprotein 32 family member A

Regulation collected from pathway and interaction resources:
CSNK2A1 (Casein kinase II subunit alpha) acts on ANP32A [HPRD, PhosphoSite, iPTMnet, phosphoELM; PMID 15287743]
CSNK2A2 (Casein kinase II subunit alpha') acts on ANP32A [HPRD, PhosphoPoint, PhosphoSite, phosphoELM; PMID 15287743]
RB1 (Retinoblastoma-associated protein) inhibits ANP32A [SIGNOR; PMID 15716273]
Signalling regulators without a cited paper, each inhibits ANP32A: PTMA [Cui2007, Wang]
AR (Androgen receptor) regulates transcription of ANP32A [HTRIdb; PMID 20610535]
FOXP3 (Forkhead box protein P3) regulates transcription of ANP32A [HTRIdb; PMID 20554955]
STAT5A (Signal transducer and activator of transcription 5A) induces transcription of ANP32A [TFactS; PMID 16293640]
STAT5B (Signal transducer and activator of transcription 5B) induces transcription of ANP32A [TFactS; PMID 16293640]
hsa-miR-21 targets the mRNA of ANP32A [miRTarBase; PMID 21317927]
Phosphorylation at Ser158 by CSNK2A1 [HPRD, KEA, PhosphoSite, phosphoELM; PMID 15287743]; CSNK2A2 [HPRD, KEA, PhosphoSite, phosphoELM; PMID 15287743]
Phosphorylation at Ser204 by CSNK2A1 [KEA, PhosphoSite, phosphoELM; PMID 15287743]; CSNK2A2 [KEA, PhosphoSite, phosphoELM; PMID 15287743]
Binding partners, no direction known: ADAP1 [HPRD, SPIKE; PMID 12565890, 16713569]; APEX1 [Cui2007, HPRD, Wang; PMID 12524539]; ATXN1 [HINT, HPRD, SPIKE; PMID 9353121, 16713569]; AXIN1 [HPRD, Lit-BM-17, SPIKE; PMID 16169070, 16713569]; E4F1 [HPRD, SPIKE; PMID 17557114]; HMGB2 [Cui2007, Wang]; HSPB3 [HPRD, SPIKE; PMID 16169070, 16713569]; KPNA1 [HINT, HPRD, SPIKE; PMID 35271311, 16713569]; KPNA5 [HPRD, SPIKE; PMID 16713569]; KPNA6 [HINT, HPRD, SPIKE; PMID 35271311, 16713569]; MAP1B [HPRD, Lit-BM-17, SPIKE; PMID 12807913, 16713569]; NSFL1C [HPRD, SPIKE; PMID 16169070, 16713569]; SET [BioGRID, HINT, HPRD, InnateDB, SPIKE; PMID 17142970, 11163245, 11555662, 11909973, 16713569]

Intercellular roles and location: intracellular